Caption: Phenolic biosynthesis pathway. Red arrows represent the key genes studied: PAL (phenylalanine ammonia-lyase), FLS (flavonol synthase), and DFR (dihydroflavonol-4-reductase). Yellow squares represent the main metabolites contributing to apricot antioxidant capacity.
Paper: Insights of Phenolic Pathway in Fruits: Transcriptional and Metabolic Profiling in Apricot (Prunus armeniaca). Helena Gómez-Martínez, et al. Int J Mol Sci. 2021 Apr;22(7):3411. PMC8037730, F1
Pathway figure: Phenolic biosynthesis pathway
